One subsystem of iECABU_c1320, a genome-scale metabolic model of Escherichia coli ABU 83972: 4 reactions and 1 gene.

1. E. coli biomass objective function (iJO1366) - WT - with 53.95 GAM estimate
   0.000223 10-Formyltetrahydrofolate [cytosol] + 0.000223 2-Demethylmenaquinol 8 [cytosol] + 2.5e-05 [2Fe-2S] iron-sulfur cluster [cytosol] + 0.000248 [4Fe-4S] iron-sulfur cluster [cytosol] + 0.000223 5-Methyltetrahydrofolate [cytosol] + 0.000279 Acetyl-CoA [cytosol] + 0.000223 Adenosylcobalamin [cytosol] + 0.499149 L-Alanine [cytosol] + 0.000223 S-Adenosyl-L-methionine [cytosol] + 0.28742 L-Arginine [cytosol] + 0.234232 L-Asparagine [cytosol] + 0.234232 L-Aspartate [cytosol] + 54.12 ATP [cytosol] + 0.000116 Bis-molybdopterin guanine dinucleotide [cytosol] + 2e-06 Biotin [cytosol] + 0.004952 Calcium [cytosol] + 0.000223 Chorismate [cytosol] + 0.004952 Chloride [cytosol] + 0.002944 Cardiolipin (tetrahexadecanoyl, n-C16:0) [periplasm] + 0.00229 Cardiolipin (tetrahexadec-9-enoyl, n-C16:1) [periplasm] + 0.00118 Cardiolipin (tetraoctadec-11-enoyl, n-C18:1) [periplasm] + 0.000168 CoA [cytosol] + 2.4e-05 Co2+ [cytosol] + 0.008151 Core oligosaccharide lipid A [extracellular space] + 0.129799 CTP [cytosol] + 0.000674 Copper [cytosol] + 0.088988 L-Cysteine [cytosol] + 0.024805 DATP [cytosol] + 0.025612 DCTP [cytosol] + 0.025612 DGTP [cytosol] + 0.024805 DTTP [cytosol] + 0.000223 Enterochelin [cytosol] + 0.000223 FAD [cytosol] + 0.006388 Fe2+ [cytosol] + 0.007428 Iron (Fe3+) [cytosol] + 0.255712 L-Glutamine [cytosol] + 0.255712 L-Glutamate [cytosol] + 0.595297 Glycine [cytosol] + 0.154187 Glycogen [cytosol] + 0.000223 Reduced glutathione [cytosol] + 0.209121 GTP [cytosol] + 48.7529 H2O [cytosol] + 0.000223 Heme O [cytosol] + 0.092056 L-Histidine [cytosol] + 0.282306 L-Isoleucine [cytosol] + 0.18569 Potassium [cytosol] + 0.437778 L-Leucine [cytosol] + 3e-06 Lipoate (protein bound) [cytosol] + 0.333448 L-Lysine [cytosol] + 3.1e-05 Malonyl CoA [cytosol] + 0.149336 L-Methionine [cytosol] + 0.008253 Magnesium [cytosol] + 0.000223 5,10-Methylenetetrahydrofolate [cytosol] + 0.000658 Manganese [cytosol] + 7e-06 Molybdate [cytosol] + 7e-06 Molybdopterin cytosine dinucleotide [cytosol] + 7e-06 Molybdopterin guanine dinucleotide [cytosol] + 0.000223 Menaquinol 8 [cytosol] + 0.001345 Two linked disacharide tripeptide murein units (uncrosslinked, middle of chain) [periplasm] + 0.000605 Two disacharide linked murein units, tripeptide crosslinked tetrapeptide (A2pm->D-ala) (middle of chain) [periplasm] + 0.005381 Two linked disacharide tetrapeptide murein units (uncrosslinked, middle of chain) [periplasm] + 0.005448 Two disacharide linked murein units, tetrapeptide corsslinked tetrapeptide (A2pm->D-ala) (middle of chain) [periplasm] + 0.000673 Three disacharide linked murein units (tetrapeptide crosslinked tetrapeptide (A2pm->D-ala) & tetrapeptide corsslinked tetrapeptide (A2pm->D-ala)) (middle of chain) [periplasm] + 0.001787 NAD+ [cytosol] + 4.5e-05 NADH [cytosol] + 0.000112 NADP+ [cytosol] + 0.000335 NADPH [cytosol] + 0.012379 Ammonium [cytosol] + 0.000307 Nickel [cytosol] + 0.012366 Phosphatidylethanolamine (dihexadecanoyl, n-C16:0) [cytosol] + 0.031798 Phosphatidylethanolamine (dihexadecanoyl, n-C16:0) [periplasm] + 0.009618 Phosphatidylethanolamine (dihexadec-9enoyl, n-C16:1) [cytosol] + 0.024732 Phosphatidylethanolamine (dihexadec-9enoyl, n-C16:1) [periplasm] + 0.004957 Phosphatidylethanolamine (dioctadec-11-enoyl, n-C18:1) [cytosol] + 0.012747 Phosphatidylethanolamine (dioctadec-11-enoyl, n-C18:1) [periplasm] + 0.005707 Phosphatidylglycerol (dihexadecanoyl, n-C16:0) [cytosol] + 0.004892 Phosphatidylglycerol (dihexadecanoyl, n-C16:0) [periplasm] + 0.004439 Phosphatidylglycerol (dihexadec-9-enoyl, n-C16:1) [cytosol] + 0.003805 Phosphatidylglycerol (dihexadec-9-enoyl, n-C16:1) [periplasm] + 0.002288 Phosphatidylglycerol (dioctadec-11-enoyl, n-C18:1) [cytosol] + 0.001961 Phosphatidylglycerol (dioctadec-11-enoyl, n-C18:1) [periplasm] + 0.180021 L-Phenylalanine [cytosol] + 0.000223 Protoheme [cytosol] + 0.214798 L-Proline [cytosol] + 0.03327 Putrescine [cytosol] + 0.000223 Pyridoxal 5'-phosphate [cytosol] + 0.000223 Ubiquinol-8 [cytosol] + 0.000223 Riboflavin [cytosol] + 0.209684 L-Serine [cytosol] + 0.000223 Siroheme [cytosol] + 0.004126 Sulfate [cytosol] + 0.006744 Spermidine [cytosol] + 9.8e-05 Succinyl-CoA [cytosol] + 0.000223 5,6,7,8-Tetrahydrofolate [cytosol] + 0.000223 Thiamine diphosphate [cytosol] + 0.246506 L-Threonine [cytosol] + 0.055234 L-Tryptophan [cytosol] + 0.133993 L-Tyrosine [cytosol] + 5.5e-05 Undecaprenyl diphosphate [cytosol] + 0.140101 UTP [cytosol] + 0.411184 L-Valine [cytosol] + 0.000324 Zinc [cytosol] => 53.95 ADP [cytosol] + 53.95 H+ [cytosol] + 53.9459 Phosphate [cytosol] + 0.749831 Diphosphate [cytosol]
   MetaNetX MNXR142680

2. E. coli biomass objective function (iJO1366) - core - with 53.95 GAM estimate
   0.000223 10-Formyltetrahydrofolate [cytosol] + 2.6e-05 [2Fe-2S] iron-sulfur cluster [cytosol] + 0.000223 2-Octaprenyl-6-hydroxyphenol [cytosol] + 0.00026 [4Fe-4S] iron-sulfur cluster [cytosol] + 0.513689 L-Alanine [cytosol] + 0.000223 S-Adenosyl-L-methionine [cytosol] + 0.295792 L-Arginine [cytosol] + 0.241055 L-Asparagine [cytosol] + 0.241055 L-Aspartate [cytosol] + 54.1248 ATP [cytosol] + 0.000122 Bis-molybdopterin guanine dinucleotide [cytosol] + 2e-06 Biotin [cytosol] + 0.005205 Calcium [cytosol] + 0.005205 Chloride [cytosol] + 0.000576 CoA [cytosol] + 2.5e-05 Co2+ [cytosol] + 0.133508 CTP [cytosol] + 0.000709 Copper [cytosol] + 0.09158 L-Cysteine [cytosol] + 0.026166 DATP [cytosol] + 0.027017 DCTP [cytosol] + 0.027017 DGTP [cytosol] + 0.026166 DTTP [cytosol] + 0.000223 FAD [cytosol] + 0.006715 Fe2+ [cytosol] + 0.007808 Iron (Fe3+) [cytosol] + 0.26316 L-Glutamine [cytosol] + 0.26316 L-Glutamate [cytosol] + 0.612638 Glycine [cytosol] + 0.215096 GTP [cytosol] + 48.6015 H2O [cytosol] + 0.094738 L-Histidine [cytosol] + 0.290529 L-Isoleucine [cytosol] + 0.195193 Potassium [cytosol] + 0.019456 KDO(2)-lipid IV(A) [extracellular space] + 0.450531 L-Leucine [cytosol] + 0.343161 L-Lysine [cytosol] + 0.153686 L-Methionine [cytosol] + 0.008675 Magnesium [cytosol] + 0.000223 5,10-Methylenetetrahydrofolate [cytosol] + 0.000691 Manganese [cytosol] + 7e-06 Molybdate [cytosol] + 0.013894 Two disacharide linked murein units, pentapeptide crosslinked tetrapeptide (A2pm->D-ala) (middle of chain) [periplasm] + 0.001831 NAD+ [cytosol] + 0.000447 NADP+ [cytosol] + 0.013013 Ammonium [cytosol] + 0.000323 Nickel [cytosol] + 0.017868 Phosphatidylethanolamine (dihexadecanoyl, n-C16:0) [cytosol] + 0.045946 Phosphatidylethanolamine (dihexadecanoyl, n-C16:0) [periplasm] + 0.054154 Phosphatidylethanolamine (dihexadec-9enoyl, n-C16:1) [cytosol] + 0.02106 Phosphatidylethanolamine (dihexadec-9enoyl, n-C16:1) [periplasm] + 0.185265 L-Phenylalanine [cytosol] + 0.000223 Protoheme [cytosol] + 0.221055 L-Proline [cytosol] + 0.000223 Pyridoxal 5'-phosphate [cytosol] + 0.000223 Riboflavin [cytosol] + 0.215792 L-Serine [cytosol] + 0.000223 Siroheme [cytosol] + 0.004338 Sulfate [cytosol] + 0.000223 5,6,7,8-Tetrahydrofolate [cytosol] + 0.000223 Thiamine diphosphate [cytosol] + 0.253687 L-Threonine [cytosol] + 0.056843 L-Tryptophan [cytosol] + 0.137896 L-Tyrosine [cytosol] + 5.5e-05 Undecaprenyl diphosphate [cytosol] + 0.144104 UTP [cytosol] + 0.423162 L-Valine [cytosol] + 0.000341 Zinc [cytosol] => 53.95 ADP [cytosol] + 53.95 H+ [cytosol] + 53.9457 Phosphate [cytosol] + 0.773903 Diphosphate [cytosol]
   MetaNetX MNXR142681

3. ATP maintenance requirement, EC 3.6.1.5, 3.6.3.34, 3.6.3.20, 3.6.3.53, 3.6.3.8, 3.6.3.32, 3.6.4.12, 3.6.3.48, 3.6.3.40, 3.6.3.9, 3.6.3.23, 3.6.3.22, 3.6.3.54, 3.6.3.1, 3.6.1.8, 3.6.3.29, 3.6.3.17, 3.6.3.50, 3.6.3.39, 3.6.3.19, 3.6.3.4, 3.6.3.35, 3.6.3.16, 3.6.4.4, 3.6.3.37, 3.6.4.8, 3.6.3.31, 3.6.3.6, 3.6.4.5, 3.6.3.52, 3.6.3.2, 3.6.3.14, 3.6.3.51, 3.6.3.25, 3.6.3.38, 3.6.3.33, 3.6.3.43, 3.6.4.10, 3.6.4.13, 3.6.3.3, 3.6.3.10, 3.6.3.24, 3.6.3.44, 3.6.3.15, 3.6.3.5, 3.6.1.3, 3.6.1.15, 3.6.4.2, 3.6.4.3, 3.6.3.42, 3.6.3.11, 3.6.3.28, 3.6.3.30, 3.6.4.1, 3.6.4.11, 3.6.3.47, 3.6.4.6, 3.6.3.36, 3.6.3.21, 3.6.3.12, 3.6.3.18, 3.6.3.26, 3.6.3.27, 3.6.3.7, 3.6.4.9, 3.6.4.7, 3.6.3.46, 3.6.3.41, 3.6.3.49
   ATP + H2O => ADP + H+ + Phosphate  (cytosol)
   Rhea 13066, 13065; KEGG R00086; MetaNetX MNXR96131

4. Nucleoside-triphosphatase (ATP), EC 3.6.1.5, 3.6.3.34, 3.6.3.20, 3.6.3.53, 3.6.3.8, 3.6.3.32, 3.6.4.12, 3.6.3.48, 3.6.3.40, 3.6.3.9, 3.6.3.23, 3.6.3.22, 3.6.3.54, 3.6.3.1, 3.6.1.8, 3.6.3.29, 3.6.3.17, 3.6.3.50, 3.6.3.39, 3.6.3.19, 3.6.3.4, 3.6.3.35, 3.6.3.16, 3.6.4.4, 3.6.3.37, 3.6.4.8, 3.6.3.31, 3.6.3.6, 3.6.4.5, 3.6.3.52, 3.6.3.2, 3.6.3.14, 3.6.3.51, 3.6.3.25, 3.6.3.38, 3.6.3.33, 3.6.3.43, 3.6.4.10, 3.6.4.13, 3.6.3.3, 3.6.3.10, 3.6.3.24, 3.6.3.44, 3.6.3.15, 3.6.3.5, 3.6.1.3, 3.6.1.15, 3.6.4.2, 3.6.4.3, 3.6.3.42, 3.6.3.11, 3.6.3.28, 3.6.3.30, 3.6.4.1, 3.6.4.11, 3.6.3.47, 3.6.4.6, 3.6.3.36, 3.6.3.21, 3.6.3.12, 3.6.3.18, 3.6.3.26, 3.6.3.27, 3.6.3.7, 3.6.4.9, 3.6.4.7, 3.6.3.46, 3.6.3.41, 3.6.3.49
   ATP + H2O => ADP + H+ + Phosphate  (cytosol)
   Genes: rsgA [ECABU_c47190]
   Rhea 13066, 13065; KEGG R00086; MetaNetX MNXR96131

Subsystem: Biomass and maintenance functions